Reaction: malonyl-[acyl-carrier protein]:biotinyl-[protein] carboxytransferase
KEGG reaction R08936

## Equation
Malonyl-[acyl-carrier protein] + Biotinyl-[protein] <=> Acetyl-[acyl-carrier protein] + Carboxybiotinyl-[protein]

## Compounds
Malonyl-[acyl-carrier protein] (C01209, C3H3O3SR)
Acetyl-[acyl-carrier protein] (C03939, C2H3OSR)
Biotinyl-[protein] (C18046, C17H27N5O4SR2)
Carboxybiotinyl-[protein] (C18047, C18H26N5O6SR2)

## Substrate-product pairs
Malonyl-[acyl-carrier protein] / Acetyl-[acyl-carrier protein] (RC00040)
Biotinyl-[protein] / Carboxybiotinyl-[protein] (RC00253)

## Enzymes
malonyl-S-ACP:biotin-protein carboxyltransferase (EC 2.1.3.10)

## Cross-references
RHEA: 23031
